Organism: Coniophora puteana RWD-64-598 SS2
Core enzymes: TC (Class1)

Genes, in cluster order
- Copu5 (CONPUDRAFT_50941; EIW83693.1; 341 aa, -): terpene synthase Copu5

References: PMID 35440053, doi:10.1186/s12934-022-01791-8

The cluster makes (+)-delta-cadinol (FunBGCs FBGC00640).